Relations of Homo sapiens SULF1 in HumanCyc, through Pathway Commons
The pairs below are inferred automatically from reactions and complexes. Any citations are for those, not for the pair itself.

SULF1 catalyses a step that follows the step catalysed by SULT1A2 [PMID 447677].
SULF1 catalyses a step that precedes the step catalysed by PAPSS1 [PMID 9668121]; PAPSS2 [PMID 9668121]; SULT1A2 [PMID 447677].
SULF1 controls consumption of aryl sulfate.
SULF1 controls production of phenols; sulfate.